Organism: Bos taurus
Type: enzyme
General function: Involved in nucleic acid binding

Associated metabolites:
trans-Aconitic acid

Protein: BOLL protein (gene BOLL, UniProt A6QPF5, BMDBP01782)